beta-Naphthoflavone
Gadus morhua, Comparative Toxicogenomics Database, MeSH D019324

Beta-Naphthoflavone results in increased activity of protein:
- CYP1A (PMID 21239060)
